A human signalling or metabolic network element (an asterisk marks a variant)

Definition:
PRNP* -| BIP -| EIF2AK3 -> EIF2S1 -> ATF4 => DDIT3

Steps:
1. PRNP* inhibits BIP (HSPA5).
2. BIP inhibits EIF2AK3.
3. EIF2AK3 acts upstream of EIF2S1.
4. EIF2S1 acts upstream of ATF4.
5. ATF4 induces expression of DDIT3.

Variants:
- 5621v1 (PRNP*)  PRNP scrapie conformation

Genes:
- PRNP; prion protein (GeneID 5621)
- HSPA5; heat shock protein family A (Hsp70) member 5 (GeneID 3309)
- EIF2AK3; eukaryotic translation initiation factor 2 alpha kinase 3 (GeneID 9451)
- EIF2S1; eukaryotic translation initiation factor 2 subunit alpha (GeneID 1965)
- ATF4; activating transcription factor 4 (GeneID 468)
- DDIT3; DNA damage inducible transcript 3 (GeneID 1649)

The network described above: Scrapie conformation PrPSc to PERK-ATF4 signaling pathway
KEGG network element N01198, Homo sapiens
Type: Variant

Network maps:
- Unfolded protein response (nt06534)
- Prion disease (nt06465)
- Pathways of neurodegeneration (nt06466)

Pathways:
- Prion disease (hsa05020)

Diseases:
- Prion disease (H00061)

References:
- Hughes D and Mallucci GR. The unfolded protein response in neurodegenerative disorders - therapeutic modulation of the PERK pathway. FEBS J 286:342-355 (2019) doi:10.1111/febs.14422
- Halliday M et al. Fine-tuning PERK signaling for neuroprotection. J Neurochem 142:812-826 (2017) doi:10.1111/jnc.14112
- Hughes D and Halliday M. What Is Our Current Understanding of PrP(Sc)-Associated Neurotoxicity and Its Molecular Underpinnings? Pathogens 6:63 (2017) doi:10.3390/pathogens6040063
- Mays CE and Soto C. The stress of prion disease. Brain Res 1648:553-560 (2016) doi:10.1016/j.brainres.2016.04.009
- Song Z et al. Molecular mechanisms of neurodegeneration mediated by dysfunctional subcellular organelles in transmissible spongiform encephalopathies. Acta Biochim Biophys Sin (Shanghai) 45:452-64 (2013) doi:10.1093/abbs/gmt014
